ARHGEF18
Type: protein
Organism: Homo sapiens
Identifier: Q6ZSZ5
Protein name: Rho guanine nucleotide exchange factor 18

Curated causal relations that act on it:
SEPTIN9 (Septin-9) down-regulates ARHGEF18 by binding.
  Evidence (PMID 15558029; Homo sapiens): In transient expression analyses, sept9b inhibited sa-rhogef-dependent rho activation in cos7 and hela cells.